Possible Homo sapiens genes, matched automatically to the figure's text: BCL2L1, BAX, RIPK3, BID, MLKL

Caption: The mechanisms that induce apoptosis include the intrinsic pathway and the extrinsic pathway. In the intrinsic pathway, activation of pro-apoptotic B-cell lymphoma-2 (BCL-2) family proteins, such as BCL-2-associated X protein (BAX) and BCL-2 homologous antagonist/killer (BAK), induces mitochondrial outer membrane permeabilization, leading to the release of cytochrome c into the cytosol. Cytochrome c activates executioner caspases, ultimately inducing apoptosis. In the extrinsic pathway, ligand binding to death receptors activates caspase-8, which both activates executioner caspases and induces mitochondrial dysfunction, leading to apoptosis. Necroptosis is a form of regulated cell death involving receptor-interacting protein kinase 3 (RIPK3) as a regulatory molecule and mixed lineage kinase domain-like (MLKL). Ligands binding to death receptors lead to the phosphorylation and activation of RIPK3. Activated RIPK3 phosphorylates MLKL, and the phosphorylated MLKL forms oligomers, which disrupt the cell membrane and induce cell death
Paper: Shifting cell death modes in hepatic steatosis: from apoptosis to necroptosis. Yuka Inaba, et al. Endocr J. 2026 Jan 6;73(1). PMC12819073, F3
Pathway figure: Molecular mechanisms regulating apoptosis and necroptosis
